T-box(Val) regulon
Lactobacillus fermentum IFO 3956, RegPrecise 3

Biological process: Amino acid metabolism
Effector: Val-tRNA
Regulator family: RF00230
Regulog: T-box(Val) - Lactobacillaceae
Regulator type: RNA regulatory element
Size: 2 genes in 2 operons
Method: comparative genomics reconstruction; positions are relative to the first gene's start codon

Regulated operons:
Operon brnQ
  Element: GAAACACGGTGAACA... at -329 (score 82.3)
  brnQ (LAF_0278): Branched-chain amino acid transport system carrier protein
Operon valS
  Element: TCAATGCGATGAACG... at -264 (score 119.4)
  valS (LAF_0497): Valyl-tRNA synthetase (EC 6.1.1.9)
